Relations of Homo sapiens UBQLN4 in PhosphoSitePlus, through Pathway Commons

UBQLN4 has its phosphorylation controlled by ATM [PMID 17525332, 21712546, 22424773, 30612738].